Pathway figure: Key metabolic enzyme expression alterations
Paper: Decoding nitrogen depletion–induced lipid accumulation in Aurantiochytrium sp. YHPM1 through integrated proteomic and transcriptomic analyses. Shuxian Pang, et al. BMC Microbiol. 2026;26(NA). PMC13234984, F4

Caption: Key metabolic enzyme expression alterations. Different metabolic modules are now distinguished by colored background blocks, clearly illustrating the differences between categories of metabolic pathways. Within each module, metabolites are presented in blue boxes with black regular font; enzymes are shown in blue boxes with black italic font; and metabolic pathway names are displayed in black italic font
